Bnip1 (MGI:MGI:109328)
Organism: Mus musculus
Type: Gene Ontology causal activity model

Annotated activities:
- Bnip1 acts causally upstream of or within apoptotic process [PMID 7954800]
Other statements:
- Bnip1 (located in cytoplasm) [PMID 7954800]